Xanthine
Cricetulus griseus, Comparative Toxicogenomics Database, MeSH D019820

Interactions in context:
- CAT protein inhibits the reaction [[XDH protein co-treated with Xanthine] results in increased activity of ODC1 protein] (PMID 1846307)
- [SOD1 protein co-treated with CAT protein] inhibits the reaction [Mannitol inhibits the reaction [[XDH protein co-treated with Xanthine] results in increased activity of ODC1 protein]] (PMID 1846307)
- [SOD1 protein co-treated with CAT protein] inhibits the reaction [Mannitol inhibits the reaction [[XDH protein co-treated with Xanthine] results in increased expression of ODC1 mRNA]] (PMID 1846307)
- Mannitol inhibits the reaction [[XDH protein co-treated with Xanthine] results in increased activity of ODC1 protein] (PMID 1846307)
- SOD1 protein promotes the reaction [[XDH protein co-treated with Xanthine] results in increased activity of ODC1 protein] (PMID 1846307)
- [XDH protein co-treated with Xanthine] results in increased activity of ODC1 protein (PMID 1846307)
- [XDH protein co-treated with Xanthine] results in increased expression of ODC1 mRNA (PMID 1846307)

Effects on cell and tissue processes:
- [XDH protein co-treated with Xanthine] results in increased cell population proliferation, in Epithelial Cells, Cells, Cultured (PMID 1846307)
